Pathway figure: Selenite reconfigures primary metabolism in root tissue of B
Paper: Selenite activates the alternative oxidase pathway and alters primary metabolism in Brassica napus roots: evidence of a mitochondrial stress response. Aleksandar Dimkovikj, et al. BMC Plant Biol. 2014;14:259. PMC4189625, F10
Text mining of the figure suggests these Homo sapiens genes: PAEP

Caption: Selenite reconfigures primary metabolism in root tissue of B. napus. A schematic diagram illustrates the global effects of selenite treatment on metabolism after day 3. Each box represents the fold-change in metabolite abundance in selenite-treated roots relative to untreated roots. Dotted lines represent more than one enzymatic step. Relative differences in enzymatic activity from selenite-treated roots are italicized.
